A lipid-related gene of Homo sapiens (LIPID MAPS Proteome Database).

Summary: This gene encodes a member of the G protein-coupled receptor family, as well as the EDG family of proteins. This protein functions as a cellular receptor for lysophosphatidic acid and mediates lysophosphatidic acid-evoked calcium mobilization. This receptor couples predominantly to G(q/11) alpha proteins. [provided by RefSeq, Jul 2008]
Function: Receptor for lysophosphatidic acid (LPA), a mediator of diverse cellular activities. May play a role in the development of ovarian cancer. Seems to be coupled to the G(i)/G(o) and G(q) families of heteromeric G proteins.
Similarity: Belongs to the G-protein coupled receptor 1 family.
Subcellular Location: Cell membrane; Multi-pass membrane protein.
Tissue Specificity: Most abundantly expressed in prostate, testes, pancreas, and heart, with moderate levels in lung and ovary. No detectable expression in brain, placenta, liver, skeletal muscle, kidney, spleen, thymus, small intestine, colon, or peripheral blood leukocytes.
KEGG pathways: PI3K-Akt signaling pathway; Rap1 signaling pathway
Reactome pathways: G alpha (i) signalling events; Lysosphingolipid and LPA receptors
GO function: G-protein coupled receptor activity (TAS); lipid binding (TAS); lysophosphatidic acid receptor activity (IEA); phospholipid binding (IEA)
GO process: activation of MAPK activity (IEA); bleb assembly (IEA); G-protein coupled receptor signaling pathway, coupled to cyclic nucleotide second messenger (TAS); positive regulation of calcium ion transport (IEA); positive regulation of collateral sprouting (IEA); positive regulation of cytosolic calcium ion concentration (TAS); positive regulation of cytosolic calcium ion concentration involved in phospholipase C-activating G-protein coupled signaling pathway (IEA); synaptic transmission (TAS)
GO component: axon (IEA); integral component of plasma membrane (TAS); plasma membrane (TAS)
Domains: G protein-coupled receptor, rhodopsin-like; GPCR, rhodopsin-like, 7TM; Lysophosphatidic acid receptor; Lysophosphatidic acid receptor EDG-7

Together, these records describe LPAR3, lysophosphatidic acid receptor 3 (Homo sapiens).